Organism: Salmonella arizonae (strain ATCC BAA-731 / CDC346-86 / RSK2980)

Member: Proofreading thioesterase EntH, gene entH (SARI_02337), UniProt A9ML30, EC 3.1.2.-
  Location: Cytoplasm
  Function: Required for optimal enterobactin synthesis. Acts as a proofreading enzyme that prevents EntB misacylation by hydrolyzing the thioester bound existing between EntB and wrongly charged molecules.
  Evidence for the pathway: by sequence model

Pathway: enterobactin biosynthesis (siderophore biosynthesis) in Salmonella arizonae (strain ATCC BAA-731 / CDC346-86 / RSK2980).
